1-(2,3-dichlorobenzoyl)-5-methoxy-2-methyl-(2-(mopholin-4-yl)ethyl)-1H-indole
Homo sapiens, Comparative Toxicogenomics Database, MeSH C463040

1-(2,3-dichlorobenzoyl)-5-methoxy-2-methyl-(2-(mopholin-4-yl)ethyl)-1H-indole results in increased expression of mRNA:
- XBP1 (PMID 21525939)

Interactions in context:
- Gemcitabine promotes the reaction [1-(2,3-dichlorobenzoyl)-5-methoxy-2-methyl-(2-(mopholin-4-yl)ethyl)-1H-indole results in increased expression of XBP1 mRNA] (PMID 21525939)

Effects on cell and tissue processes:
- 3-methyladenine inhibits the reaction [[Gemcitabine co-treated with 1-(2,3-dichlorobenzoyl)-5-methoxy-2-methyl-(2-(mopholin-4-yl)ethyl)-1H-indole] results in increased autophagy], in Pancreas, Cell Line, Tumor (PMID 21525939)
- Acetylcysteine inhibits the reaction [[Gemcitabine co-treated with 1-(2,3-dichlorobenzoyl)-5-methoxy-2-methyl-(2-(mopholin-4-yl)ethyl)-1H-indole] results in increased autophagy], in Pancreas, Cell Line, Tumor (PMID 21525939)
- chloroquine diphosphate inhibits the reaction [[Gemcitabine co-treated with 1-(2,3-dichlorobenzoyl)-5-methoxy-2-methyl-(2-(mopholin-4-yl)ethyl)-1H-indole] results in increased autophagy], in Pancreas, Cell Line, Tumor (PMID 21525939)
- [Gemcitabine co-treated with 1-(2,3-dichlorobenzoyl)-5-methoxy-2-methyl-(2-(mopholin-4-yl)ethyl)-1H-indole] results in increased autophagy, in Pancreas, Cell Line, Tumor (PMID 21525939)
- [Gemcitabine co-treated with 1-(2,3-dichlorobenzoyl)-5-methoxy-2-methyl-(2-(mopholin-4-yl)ethyl)-1H-indole] results in decreased cell population proliferation, in Pancreas, Cell Line, Tumor (PMID 21525939)
